Organism: Homo sapiens

Regulation collected from pathway and interaction resources:
1. HIPK2 (Homeodomain-interacting protein kinase 2) inhibits [this gene product] [HPRD, Lit-BM-17, PhosphoSite, SIGNOR, dbPTM, iPTMnet; PMID 19448668]
2. MYC (Myc proto-oncogene protein) inhibits [this gene product] [SPIKE; PMID 17093053]
3. Signalling regulators without a cited paper, each activates [this gene product]: STK17A, WEE1 [Wang]
4. AR (Androgen receptor) regulates transcription of [this gene product] [HTRIdb; PMID 20610535]
5. hsa-miR-17-5p targets the mRNA of [this gene product] [miRTarBase, ncRDeathDB; PMID 24220575, 22343732, 23194063]
6. hsa-miR-106b targets the mRNA of [this gene product] [miRTarBase; PMID 22752225]
7. hsa-miR-130b-3p targets the mRNA of [this gene product] [miRTarBase; PMID 24220575]
8. hsa-miR-17-3p;hsa-miR-17* targets the mRNA of [this gene product] [ncRDeathDB; PMID 22343732]
9. hsa-miR-19a targets the mRNA of [this gene product] [miRTarBase; PMID 24220575]
10. hsa-miR-20;hsa-miR-20a targets the mRNA of [this gene product] [ncRDeathDB; PMID 23194063]
11. hsa-miR-20a-3p targets the mRNA of [this gene product] [ncRDeathDB; PMID 23194063]
12. hsa-miR-27a targets the mRNA of [this gene product] [ncRDeathDB; PMID 23194063]
13. hsa-miR-27a* targets the mRNA of [this gene product] [ncRDeathDB; PMID 23194063]
14. hsa-miR-576-5p targets the mRNA of [this gene product] [miRTarBase; PMID 36538280]
15. hsa-miR-93 targets the mRNA of [this gene product] [miRTarBase; PMID 22752225]
16. Phosphorylation at Thr795 by HIPK2 [HPRD, PhosphoSite, SIGNOR, dbPTM; PMID 19448668]
17. Phosphorylation at Thr797 by HIPK2 [PhosphoSite, SIGNOR, dbPTM; PMID 19448668]
18. Phosphorylation at Thr983 by HIPK2 [PhosphoSite, SIGNOR, dbPTM; PMID 19448668]

Intercellular roles and location: intracellular

Target: ZBTB4
Identifier: Q9P1Z0
Protein name: Zinc finger and BTB domain-containing protein 4